Relations of Homo sapiens SCNN1B in PathBank, through Pathway Commons
Pathway Commons derived these pairs by rule from the database's reactions. Any PMIDs belong to those reactions, and may not test the pair.

SCNN1B catalyses a step that follows the step catalysed by SLC28A1; SLC28A2; SLC28A3; SLC29A1; SLC4A4 [PMID 1309946, 1325650, 7720699, 8626462, 8987816, 9037075 and 47 more].
SCNN1B catalyses a step that precedes the step catalysed by SLC28A2; SLC28A3; SLC29A1; SLC4A4 [PMID 1309946, 1325650, 7720699, 8626462, 8987816, 9037075 and 51 more].